nocodazole
Type: chemical
Organism: Homo sapiens
Identifier: CHEBI:34892

Targets:
1. nocodazole (chemical) down-regulates ABL1 by chemical inhibition. Other